Candidate Homo sapiens genes, from OCR of the figure and alias matching: CASP9, RB1, BAD, CDK2, PTEN, FOXO1, PDGFA, PDK1, MDM2, MAP2K1, GRB2, IK, MTOR, AR, SRD5A2

Caption: Correlation of Predicted miRNA Targets with Hosts. The PI3K - PKB/AKT pathway is believed to be a key component in cancer development. We compared correlation of miRNA predicted targets (prediction agreement ≥ 2) to the respective host in normal (N) and tumor (T) tissue. Several of the hypothesized targets display features predicted by our model, such as AR, PDGFB, PDGFRB, AKT3 and MAPK1.
Paper: A potential role for intragenic miRNAs on their hosts' interactome. Ludwig Christian G Hinske, et al. BMC Genomics. 2010;11:533-533. PMC3091682, F2
Pathway figure: Correlation of Predicted miRNA Targets with Hosts
